Pathway figure: Melatonin Treatment Triggers Metabolic and Intracellular pH Imbalance in Glioblastoma
Paper: Melatonin Treatment Triggers Metabolic and Intracellular pH Imbalance in Glioblastoma. Beatriz I. Fernandez-Gil, et al. Cells. 2022 Nov;11(21):3467. PMC9654239, F5

Caption: Graphical abstract. Melatonin oncostatic effects in GBM. aMT: melatonin; iPH: intracellular pH; ROS: reactive oxygen species; H+: proton; LDH: lactate dehydrogenase; PDH: pyruvate dehydrogenase; PKM2: pyruvate kinase; GAPDH: glyceraldehyde-3-phosphate dehydrogenase; G6PDH: glucose-6-phosphate dehydrogenase; PPP: pentose phosphate pathway, MCT4: monocarboxylate transporter 4; GLUT: glucose transporters.
